pipoxolan
Mus musculus, Comparative Toxicogenomics Database, MeSH C000121

Interactions in context:
- pipoxolan inhibits the reaction [lipopolysaccharide, Escherichia coli O111 B4 results in increased phosphorylation of AKT1 protein] (PMID 32677756)
- [pipoxolan co-treated with lipopolysaccharide, Escherichia coli O111 B4] results in increased expression of CAT protein (PMID 32677756)
- pipoxolan inhibits the reaction [lipopolysaccharide, Escherichia coli O111 B4 results in increased expression of CD14 protein] (PMID 32677756)
- pipoxolan inhibits the reaction [lipopolysaccharide, Escherichia coli O111 B4 affects the localization of FOS protein] (PMID 32677756)
- pipoxolan promotes the reaction [lipopolysaccharide, Escherichia coli O111 B4 results in increased expression of HMOX1 protein] (PMID 32677756)
- pipoxolan inhibits the reaction [lipopolysaccharide, Escherichia coli O111 B4 results in increased secretion of IL6 protein] (PMID 32677756)
- pipoxolan inhibits the reaction [lipopolysaccharide, Escherichia coli O111 B4 results in increased phosphorylation of JAK1 protein] (PMID 32677756)
- pipoxolan inhibits the reaction [lipopolysaccharide, Escherichia coli O111 B4 results in increased phosphorylation of JAK2 protein] (PMID 32677756)
- pipoxolan inhibits the reaction [lipopolysaccharide, Escherichia coli O111 B4 affects the localization of JUN protein] (PMID 32677756)
- pipoxolan inhibits the reaction [lipopolysaccharide, Escherichia coli O111 B4 results in increased expression of LBP protein] (PMID 32677756)
- pipoxolan inhibits the reaction [lipopolysaccharide, Escherichia coli O111 B4 results in increased phosphorylation of MAPK1 protein] (PMID 32677756)
- pipoxolan inhibits the reaction [lipopolysaccharide, Escherichia coli O111 B4 results in increased phosphorylation of MAPK3 protein] (PMID 32677756)
- pipoxolan inhibits the reaction [lipopolysaccharide, Escherichia coli O111 B4 results in increased phosphorylation of MAPK8 protein] (PMID 32677756)
- pipoxolan inhibits the reaction [lipopolysaccharide, Escherichia coli O111 B4 results in increased expression of MYD88 protein] (PMID 32677756)
- pipoxolan inhibits the reaction [lipopolysaccharide, Escherichia coli O111 B4 affects the localization of NFE2L2 protein] (PMID 32677756)
- pipoxolan inhibits the reaction [lipopolysaccharide, Escherichia coli O111 B4 affects the localization of NFKBIA protein] (PMID 32677756)
- pipoxolan inhibits the reaction [lipopolysaccharide, Escherichia coli O111 B4 results in increased phosphorylation of NFKBIA protein] (PMID 32677756)
- pipoxolan inhibits the reaction [lipopolysaccharide, Escherichia coli O111 B4 results in increased expression of NOS2 mRNA] (PMID 32677756)
- pipoxolan inhibits the reaction [lipopolysaccharide, Escherichia coli O111 B4 results in increased expression of NOS2 protein] (PMID 32677756)
- pipoxolan inhibits the reaction [lipopolysaccharide, Escherichia coli O111 B4 results in increased expression of PTGS2 mRNA] (PMID 32677756)
- pipoxolan inhibits the reaction [lipopolysaccharide, Escherichia coli O111 B4 results in increased expression of PTGS2 protein] (PMID 32677756)
- pipoxolan inhibits the reaction [lipopolysaccharide, Escherichia coli O111 B4 affects the localization of RELA protein] (PMID 32677756)
- pipoxolan promotes the reaction [lipopolysaccharide, Escherichia coli O111 B4 results in increased expression of SOD1 protein] (PMID 32677756)
- [pipoxolan co-treated with lipopolysaccharide, Escherichia coli O111 B4] results in increased expression of SOD2 protein (PMID 32677756)
- pipoxolan inhibits the reaction [lipopolysaccharide, Escherichia coli O111 B4 results in increased phosphorylation of STAT1 protein] (PMID 32677756)
- pipoxolan inhibits the reaction [lipopolysaccharide, Escherichia coli O111 B4 results in increased phosphorylation of STAT3 protein] (PMID 32677756)
- pipoxolan inhibits the reaction [lipopolysaccharide, Escherichia coli O111 B4 results in increased expression of TLR4 protein] (PMID 32677756)
- pipoxolan inhibits the reaction [lipopolysaccharide, Escherichia coli O111 B4 results in increased secretion of TNF protein] (PMID 32677756)

Effects on cell and tissue processes:
- pipoxolan inhibits the reaction [[lipopolysaccharide, Escherichia coli O111 B4 affects nitric oxide metabolic process] which results in increased abundance of Nitrites], in RAW 264.7 Cells (PMID 32677756)
- pipoxolan inhibits the reaction [[lipopolysaccharide, Escherichia coli O111 B4 affects prostaglandin secretion] which results in increased secretion of Dinoprostone], in RAW 264.7 Cells (PMID 32677756)
- pipoxolan inhibits the reaction [[lipopolysaccharide, Escherichia coli O111 B4 affects protein export from nucleus] which results in increased export of NFE2L2 protein], in RAW 264.7 Cells (PMID 32677756)
- pipoxolan inhibits the reaction [[lipopolysaccharide, Escherichia coli O111 B4 affects protein import into nucleus] which results in increased transport of FOS protein], in RAW 264.7 Cells, Cytoplasm (PMID 32677756)
- pipoxolan inhibits the reaction [[lipopolysaccharide, Escherichia coli O111 B4 affects protein import into nucleus] which results in increased transport of JUN protein], in RAW 264.7 Cells, Cytoplasm (PMID 32677756)
- pipoxolan inhibits the reaction [[lipopolysaccharide, Escherichia coli O111 B4 affects protein import into nucleus] which results in increased transport of NFKBIA protein], in RAW 264.7 Cells, Cytoplasm (PMID 32677756)
- pipoxolan inhibits the reaction [[lipopolysaccharide, Escherichia coli O111 B4 affects protein import into nucleus] which results in increased transport of RELA protein], in RAW 264.7 Cells, Cytoplasm (PMID 32677756)
